Pathway: D-galactose 6-phosphate degradation
Organism: Streptococcus pneumoniae (strain CGSP14)

Class: Carbohydrate metabolism

Sub-pathway: D-tagatose 6-phosphate from D-galactose 6-phosphate
Step 1 of 1: Galactose-6-phosphate isomerase subunit LacA, gene lacA (SPCG_1105), UniProt B2IPT5, EC 5.3.1.26
  aldehydo-D-galactose 6-phosphate = keto-D-tagatose 6-phosphate [RHEA:13033]
  Evidence for the pathway: by sequence model
Step 1 of 1: Galactose-6-phosphate isomerase subunit LacB, gene lacB (SPCG_1106), UniProt B2IPT6, EC 5.3.1.26
  aldehydo-D-galactose 6-phosphate = keto-D-tagatose 6-phosphate [RHEA:13033]
  Evidence for the pathway: by sequence model
